NCF2: pathway-derived functional interactions
Reactome functional interaction network. Organism: Homo sapiens.

NCF2 is acted on by [activation, same complex, same reaction, shared input] RAC1.
NCF2 is acted on by [activation] PAK1.
NCF2 is acted on by [catalysis, same complex, shared input] PIN1.
NCF2 is acted on by [catalysis] MAPK1, MAPK11, MAPK14, MAPK3, PRKCA, PRKCB, PRKCD, PRKCZ.
NCF2 is acted on by [expression control] SPI1.
NCF2 is functionally linked, without direction, to [same complex, same reaction, shared input] CYBA, CYBB, RAC2, S100A8, S100A9.
NCF2 is functionally linked, without direction, to [same complex, same reaction] NCF1, NCF4.
NCF2 is functionally linked, without direction, to [same complex, shared input] RAC3.
NCF2 is functionally linked, without direction, to [same complex] NOX3.
NCF2 is functionally linked, without direction, to [same reaction] CLTA, CLTB, COPA, HRAS, KDELR2, KDELR3, RHOA.